Pathway: lipopolysaccharide biosynthesis
Organism: Yersinia pestis

Class: Bacterial outer membrane biogenesis

Member: Bifunctional polymyxin resistance protein ArnA, gene arnA (YPO2420), UniProt Q8ZDX8, EC 2.1.2.13, 1.1.1.305
  UDP-alpha-D-glucuronate + NAD(+) = UDP-beta-L-threo-pentopyranos-4-ulose + CO2 + NADH [RHEA:24702]
  UDP-4-amino-4-deoxy-beta-L-arabinose + (6R)-10-formyltetrahydrofolate = UDP-4-deoxy-4-formamido-beta-L-arabinose + (6S)-5,6,7,8-tetrahydrofolate + H(+) [RHEA:24706]
  Function: Bifunctional enzyme that catalyzes the oxidative decarboxylation of UDP-glucuronic acid (UDP-GlcUA) to UDP-4-keto-arabinose (UDP-Ara4O) and the addition of a formyl group to UDP-4-amino-4-deoxy-L-arabinose (UDP-L-Ara4N) to form UDP-L-4-formamido-arabinose (UDP-L-Ara4FN). The modified arabinose is attached to lipid A and is required for resistance to polymyxin and cationic antimicrobial peptides.
  Evidence for the pathway: by sequence model
Member: UDP-4-amino-4-deoxy-L-arabinose--oxoglutarate aminotransferase, gene arnB (YPO2422), UniProt Q93PE0, EC 2.6.1.87
  UDP-4-amino-4-deoxy-beta-L-arabinose + 2-oxoglutarate = UDP-beta-L-threo-pentopyranos-4-ulose + L-glutamate [RHEA:24710]
  Cofactors: pyridoxal 5'-phosphate
  Evidence for the pathway: by sequence model
Member: Undecaprenyl-phosphate 4-deoxy-4-formamido-L-arabinose transferase, gene arnC (YPO2421), UniProt Q8ZDX7, EC 2.4.2.53
  UDP-4-deoxy-4-formamido-beta-L-arabinose + di-trans,octa-cis-undecaprenyl phosphate = 4-deoxy-4-formamido-alpha-L-arabinopyranosyl di-trans,octa-cis-undecaprenyl phosphate + UDP [RHEA:27722]
  Location: Cell inner membrane; Multi-pass membrane protein
  Function: Catalyzes the transfer of 4-deoxy-4-formamido-L-arabinose from UDP to undecaprenyl phosphate. The modified arabinose is attached to lipid A and is required for resistance to polymyxin and cationic antimicrobial peptides.
  Evidence for the pathway: by sequence model
Member: Probable 4-deoxy-4-formamido-L-arabinose-phosphoundecaprenol deformylase ArnD, gene arnD (YPO2419), UniProt Q7CIT9, EC 3.5.1.n3
  4-deoxy-4-formamido-alpha-L-arabinopyranosyl di-trans,octa-cis-undecaprenyl phosphate + H2O = 4-amino-4-deoxy-alpha-L-arabinopyranosyl di-trans,octa-cis-undecaprenyl phosphate + formate [RHEA:27734]
  Evidence for the pathway: by sequence model
Member: Probable 4-amino-4-deoxy-L-arabinose-phosphoundecaprenol flippase subunit ArnE, gene arnE (YPO2417), UniProt Q74TF8
  Location: Cell inner membrane; Multi-pass membrane protein
  Function: Translocates 4-amino-4-deoxy-L-arabinose-phosphoundecaprenol (alpha-L-Ara4N-phosphoundecaprenol) from the cytoplasmic to the periplasmic side of the inner membrane.
  Evidence for the pathway: by sequence model
Member: Probable 4-amino-4-deoxy-L-arabinose-phosphoundecaprenol flippase subunit ArnF, gene arnF (YPO2416), UniProt Q8ZDY0
  Location: Cell inner membrane; Multi-pass membrane protein
  Function: Translocates 4-amino-4-deoxy-L-arabinose-phosphoundecaprenol (alpha-L-Ara4N-phosphoundecaprenol) from the cytoplasmic to the periplasmic side of the inner membrane.
  Evidence for the pathway: by sequence model
Member: CDP-6-deoxy-L-threo-D-glycero-4-hexulose-3-dehydrase reductase, gene ascD (YPO3116), UniProt P68641, EC 1.17.1.-
  Function: Participates in the conversion of CDP-6-deoxy-D-glycero-L-threo-4-hexulose to 3,6-dideoxy-D-glycero-D-glycero-4-hexulose together with CDP-6-deoxy-D-glycero-L-threo-4-hexulose-3-dehydrase (E1) in two consecutive steps. The detailed mechanism of E3 is not yet resolved (By similarity).
Member: 2-dehydro-3-deoxyphosphooctonate aldolase, gene kdsA (YPO2021), UniProt Q8ZEX4, EC 2.5.1.55
  D-arabinose 5-phosphate + phosphoenolpyruvate + H2O = 3-deoxy-alpha-D-manno-2-octulosonate-8-phosphate + phosphate [RHEA:14053]
  Location: Cytoplasm
  Evidence for the pathway: by sequence model
Member: 3-deoxy-manno-octulosonate cytidylyltransferase, gene kdsB (YPO1400), UniProt Q8ZGA4, EC 2.7.7.38
  3-deoxy-alpha-D-manno-oct-2-ulosonate + CTP = CMP-3-deoxy-beta-D-manno-octulosonate + diphosphate [RHEA:23448]
  Location: Cytoplasm
  Evidence for the pathway: by sequence model
Member: 3-deoxy-D-manno-octulosonate 8-phosphate phosphatase KdsC, gene kdsC (YPO3578), UniProt Q8ZB47, EC 3.1.3.45
  3-deoxy-alpha-D-manno-2-octulosonate-8-phosphate + H2O = 3-deoxy-alpha-D-manno-oct-2-ulosonate + phosphate [RHEA:11500]
  Cofactors: Mg(2+)
  Function: Catalyzes the hydrolysis of 3-deoxy-D-manno-octulosonate 8-phosphate (KDO 8-P) to 3-deoxy-D-manno-octulosonate (KDO) and inorganic phosphate.
  Evidence for the pathway: by similarity
Member: Arabinose 5-phosphate isomerase KdsD, gene kdsD (YPO3577), UniProt Q8D1Q8, EC 5.3.1.13
  D-arabinose 5-phosphate = D-ribulose 5-phosphate [RHEA:23104]
